SIRT2
Organism: Homo sapiens
Identifier: Q8IXJ6
Protein name: NAD-dependent protein deacetylase sirtuin-2

Regulation collected from pathway and interaction resources:
- CDK1 (Cyclin-dependent kinase 1) inhibits SIRT2 [HPRD, PhosphoSite, SIGNOR, Sparser, iPTMnet, phosphoELM; PMID 17488717, 17516032, 18332217, 29694890, 20078221, 22704201]
- CDK5 (Cyclin-dependent kinase 5) activates SIRT2 [REACH, RLIMS-P, SIGNOR, Sparser; PMID 18332217, 20680393, 26407304, 29158185, 31105527, 35443760]
- CDK2 (Cyclin-dependent kinase 2) inhibits SIRT2 [HPRD, PhosphoSite, RLIMS-P, SIGNOR, Sparser, iPTMnet, phosphoELM; PMID 26303530, 18332217, 20680393, 26407304, 33665162]
- CDC14B (Dual specificity protein phosphatase CDC14B) acts on SIRT2 [DEPOD, HPRD, SIGNOR; PMID 12697818, 17488717]
- CCNE2+CDK2 complex inhibits SIRT2 [SIGNOR; PMID 18332217]
- CDC14A (Dual specificity protein phosphatase CDC14A) acts on SIRT2 [DEPOD, SIGNOR; PMID 17488717]
- ING1 (Inhibitor of growth protein 1) inhibits SIRT2 [SIGNOR; PMID 14522900]
- SRC (Proto-oncogene tyrosine-protein kinase Src) inhibits SIRT2 [PhosphoSite, RLIMS-P, SIGNOR, iPTMnet; PMID 24996174]
- Signalling regulators without a cited paper, each acts on SIRT2: PRKAA1 [PhosphoSite, iPTMnet]
- AR (Androgen receptor) regulates transcription of SIRT2 [HTRIdb; PMID 20610535]
- ATF4 (Cyclic AMP-dependent transcription factor ATF-4) represses transcription of SIRT2 [TRRUST, DoRothEA confidence D; PMID 21801305]
- DDIT3 (DNA damage-inducible transcript 3 protein) represses transcription of SIRT2 [TRRUST, DoRothEA confidence D; PMID 21801305]
- DDIT3 (DDIT3 upstream open reading frame protein) represses transcription of SIRT2 [TRRUST, DoRothEA confidence D; PMID 21801305]
- FOXO3 (Forkhead box protein O3) induces transcription of SIRT2 [TFactS; PMID 19896444]
- GATA2 (Endothelial transcription factor GATA-2) induces transcription of SIRT2 [ORegAnno, DoRothEA confidence D; PMID 22951020]
- MYC (Myc proto-oncogene protein) induces transcription of SIRT2 [ExTRI, SIGNOR; PMID 23175188]
- MYCN (N-myc proto-oncogene protein) induces transcription of SIRT2 [ExTRI, NTNU.Curated, SIGNOR; PMID 23175188]
- hsa-miR-106b targets the mRNA of SIRT2 [miRTarBase; PMID 36308623]
- hsa-miR-21 targets the mRNA of SIRT2 [miRTarBase; PMID 24161395]
- hsa-miR-212-5p targets the mRNA of SIRT2 [miRTarBase; PMID 34117507]
- hsa-miR-339 targets the mRNA of SIRT2 [miRTarBase; PMID 33849089]
- hsa-miR-7-5p targets the mRNA of SIRT2 [miRTarBase; PMID 27158385]
- Small molecules without a cited paper, each acts on SIRT2: 123631, 6918837 [CancerDrugsDB]
- Phosphorylation at Thr101 by PRKAA1 [PhosphoSite]
- Phosphorylation at Tyr104 by SRC [PhosphoSite, RLIMS-P, SIGNOR; PMID 24996174]
- Phosphorylation at Ser331 by CDK2 [PhosphoSite]
- Dephosphorylation at Ser368 by CDC14B [DEPOD, SIGNOR; PMID 12697818, 17488717]; CDC14A [DEPOD, SIGNOR; PMID 17488717]
- Phosphorylation at Ser368 by CDK5 [REACH, RLIMS-P, SIGNOR, Sparser; PMID 18332217, 20680393, 26407304, 29158185, 31105527, 35443760]; CDK2 [HPRD, PhosphoSite, RLIMS-P, SIGNOR, Sparser, phosphoELM; PMID 18332217, 20680393, 26303530, 26407304, 33665162]; CDK1 [HPRD, KEA, PhosphoSite, SIGNOR, Sparser, phosphoELM; PMID 17488717, 20078221, 22704201]; CDC14B [SIGNOR; PMID 17488717]; CCNE2 [SIGNOR; PMID 18332217]; CDC14A [SIGNOR; PMID 17488717]
- Binding partners, no direction known: EP300 [BioGRID, HINT; PMID 18995842, 18722353, 23934153]; HDAC6 [HPRD, SPIKE; PMID 12620231, 16189514]; KAT2A [HPRD, SPIKE; PMID 12887892, 17145710]; SARS1 [HINT, SPIKE; PMID 17353931, 33961781, 17145710]

Intercellular roles and location: intracellular, receptor